Pathway figure: De novo transcriptome assembly of the Chinese pearl barley, adlay, by full-length isoform and short-read RNA sequencing
Paper: De novo transcriptome assembly of the Chinese pearl barley, adlay, by full-length isoform and short-read RNA sequencing. Sang-Ho Kang, et al. PLoS One. 2018;13(12):e0208344. PMC6289447, F5

Caption: Vitamin E synthesis is largely divided into two pathways that are regulated by homogentisate geranylgeranyl transferase (HGGT) and homogentisate phytyltransferase (HPT). The 9 differentially expressed enzymes in vitamin E synthesis are ρ-hydroxy phenyl pyruvic acid dioxygenase (HPPD), 2-methyl-6-phytyl benzoquinone methyltransferase (MPBQ-MT), 2-methyl-6-geranylgeranyl-plastoquinol methyltransferase (MGGBQ-MT), tocopherol cyclase (TC), γ-tocopherol methyltransferase (γ-TMT), geranylgeranyl diphosphate reductase (GGDR), homogentisate geranylgeranyl transferase (HGGT), homogentisate phytyltransferase (HPT), and S-adenosylmethionine (SAM). Heat map analysis shows the differential tissue-specific expression of 22 genes associated with the vitamin E pathways. The color bar indicates the value of expression in a sample, based on the color key at the upper left corner. Black indicates upregulation and green, downregulation.
